D-Alanine (cpd00117) in ModelSEED biochemistry

formula C3H7NO2, charge 0, mass 89.0; SMILES C[C@@H]([NH3+])C(=O)[O-]; InChIKey QNAYBMKLOCPYGJ-UWTATZPHSA-N

Synonyms: (2R)-2-azaniumylpropanoate; D-2-Aminopropionic acid; D-Ala; D-ala; D-alanine zwitterion

KEGG C00133; MetaCyc D-ALANINE; ChEBI 57416; BiGG ala__D

Formed in:
- L-Alanine <=> D-Alanine (rxn00283, EC 5.1.1.1)
- Pyruvate + Pyridoxamine phosphate <=> Pyridoxal phosphate + D-Alanine (rxn00848, EC 2.6.1.54)
- H+ [outside] + D-Alanine [outside] <=> H+ [inside] + D-Alanine [inside] (rxn05494, EC 2.A.3.1.-)
- Pyruvate + D-Amino acid <=> D-Alanine + 2-Oxo acid (rxn05982, EC 2.6.1.21)
- H2O + UDP-N-acetylmuramoyl-L-alanyl-D-glutamyl-L-lysyl-D-alanyl-D-alanine <=> D-Alanine + UDP-N-acetylmuramoyl-L-alanyl-D-glutamyl-L-lysyl-D-alanine (rxn06744, EC 3.4.17.8)
- H2O + Ala-Ala <=> 2 D-Alanine (rxn07466, EC 3.4.13.22, 3.4.17.14)
- H2O + L-alanine-D-glutamate-meso-2,6-diaminoheptanedioate-D-alanine <=> D-Alanine + L-alanine-D-glutamate-meso-2,6-diaminoheptanedioate (rxn08007)
- H2O + N-Acetyl-D-glucosamine(anhydrous)N-Acetylmuramyl-tetrapeptide <=> D-Alanine + N-Acetyl-D-glucosamine(anhydrous)N-Acetylmuramyl-tripeptide (rxn08077)
- H2O + 1,6-anhydrous-N-Acetylmuramyl-tetrapeptide <=> D-Alanine + 1,6-anhydrous-N-Acetylmuramyl-tripeptide (rxn08125)
- D-Alanine [inside] <=> D-Alanine [outside] (rxn08302)
- two linked disacharide pentapeptide murein units (uncrosslinked, middle of chain) => H2O + D-Alanine + two disacharide linked murein units, pentapeptide crosslinked tetrapeptide (A2pm->D-ala) (middle of chain) (rxn08887)
- three linked disacharide pentapeptide murein units (uncrosslinked, middle of chain) <=> 2 D-Alanine + three disacharide linked murein units (pentapeptide crosslinked tetrapeptide (A2pm->D-ala) tetrapeptide corsslinked tetrapeptide (A2pm->D-ala)) (middle of chain) (rxn08889)
- H2O + two disacharide linked murein units, pentapeptide crosslinked tetrapeptide (A2pm->D-ala) (middle of chain) <=> D-Alanine + two disacharide linked murein units, tetrapeptide corsslinked tetrapeptide (A2pm->D-ala) (middle of chain) (rxn08890, EC 3.4.16.4)
- H2O + three disacharide linked murein units (pentapeptide crosslinked tetrapeptide (A2pm->D-ala) tetrapeptide corsslinked tetrapeptide (A2pm->D-ala)) (middle of chain) <=> D-Alanine + three disacharide linked murein units (tetrapeptide crosslinked tetrapeptide (A2pm->D-ala) & tetrapeptide corsslinked tetrapeptide (A2pm->D-ala)) (middle of chain) (rxn08891, EC 3.4.16.4)
- H2O + two linked disacharide pentapeptide murein units (uncrosslinked, middle of chain) <=> D-Alanine + two linked disacharide pentapeptide and tetrapeptide murein units (uncrosslinked, middle of chain) (rxn08892, EC 3.4.16.4)
- H2O + two linked disacharide pentapeptide and tetrapeptide murein units (uncrosslinked, middle of chain) <=> D-Alanine + two linked disacharide tetrapeptide murein units (uncrosslinked, middle of chain) (rxn08893, EC 3.4.16.4)
- H2O + two linked disacharide pentapeptide and tripeptide murein units (uncrosslinked, middle of chain) <=> D-Alanine + two linked disacharide tetrapeptide and tripeptide murein units (uncrosslinked, middle of chain) (rxn08894, EC 3.4.16.4)
- H2O + two linked disacharide tetrapeptide murein units (uncrosslinked, middle of chain) <=> D-Alanine + two linked disacharide tetrapeptide and tripeptide murein units (uncrosslinked, middle of chain) (rxn08927, EC 3.4.17.13)
- H2O + two linked disacharide tetrapeptide and tripeptide murein units (uncrosslinked, middle of chain) <=> D-Alanine + two linked disacharide tripeptide murein units (uncrosslinked, middle of chain) (rxn08929, EC 3.4.17.13)
- H2O + UDP-N-acetylmuramoyl-L-alanyl-D-gamma-glutamyl-meso-2,6-diaminopimelate-D-alanine <=> D-Alanine + UDP-N-acetylmuramoyl-L-alanyl-D-gamma-glutamyl-meso-2-6-diaminopimelate (rxn09359)
- Pyruvate + L-Glutamate <=> 2-Oxoglutarate + D-Alanine (rxn11174)
- Undecaprenyl-diphospho-N-acetylmuramoyl--N-acetylglucosamine-L-ala-D-glu-meso-2-6-diaminopimeloyl-D-ala-D-ala [outside] <=> 0.8 D-Alanine [inside] + Bactoprenyl diphosphate [outside] + 0.9208 generic peptidoglycan (mass) [inside] (rxn12306)
- Pyruvate + D-Lysine <=> D-Alanine + 2-Oxo-6-aminocaproate (rxn12744)
- D-Alanine [outside] + Na+ [outside] <=> D-Alanine [inside] + Na+ [inside] (rxn13660)
- PeptidoglycansubunitofEscherichiacoli <=> D-Alanine + Peptidoglycan subunit crosslinked (rxn13737)
- H2O + UDPMurAc(oyl-L-Ala-D-gamma-Glu-L-Lys-D-Ala-D-Ala) <=> D-Alanine + UDP-N-acetylmuramoyl-L-alanyl-D-glutamyl-L-lysyl-D-alanine (rxn14121)
- H2O + UDP-N-acetylmuramoyl-L-alanyl-D-glutamyl-6-carboxy-L-lysyl-D-alanyl- D-alanine <=> D-Alanine + UDP-N-acetylmuramoyl-L-Ala-D-gamma-Glu-6-carboxy-L-Lys-D-Ala (rxn14135, EC 3.4.17.8)
- 2 H2O + H+ + alpha-Aminopropiononitrile <=> NH3 + D-Alanine (rxn15410, EC 3.5.5.1)
- Pyridoxol => 2-Oxobutyrate + D-Alanine + Glycolaldehyde (rxn15554)
- H2O + NAcMur-Peptide-NAcGlc-Undecaprenols <=> D-Alanine + NAcMur-4Peptide-NAcGlc-Undecaprenols (rxn18060, EC 3.4.16.4)
- H2O + N-Acetyl-D-glucosaminyl-N-acetylmuramoyl-L-Ala-D-glutamyl-6-carboxy- L-lysyl-D-alanine <=> D-Alanine + N-Acetyl-D-glucosaminyl-N-acetylmuramoyl-L-Ala-D-glutamyl-6-carboxy- L-lysine (rxn18066, EC 3.4.17.13)
- H2O + UDPMurAc(oyl-L-Ala-D-gamma-Glu-L-Lys-D-Ala-D-Ala) <=> D-Alanine + UDP-Mur2Ac(oyl-L-Ala-g-D-Glu-L-Lys-D-Ala) (rxn18067, EC 3.4.17.14)
- CoA + 2-amino-4-ketopentanoate <=> Acetyl-CoA + D-Alanine (rxn19080, EC 2.3.1.263)
- 4 H2O + 2 [N-acetylglucosamine-N-acetylmuramoyl-L-alanyl-D-glutamyl-L-lysyl-D-alanyl-D-alanine]2 diphospho-decaprenyl <=> 4 D-Alanine + (2Z,6Z,10Z,14Z,18Z,22Z,26Z,30Z,34E)-Decaprenyl diphosphate + a peptidoglycan with L,D cross-links  (mycobacteria) (rxn21326)
- 4 H2O + 2 [N-acetylglucosamine-N-acetylmuramoyl-L-alanyl-D-glutamyl-L-lysyl-D-alanyl-D-alanine]2 diphospho-decaprenyl <=> 4 D-Alanine + (2Z,6Z,10Z,14Z,18Z,22Z,26Z,30Z,34E)-Decaprenyl diphosphate + a peptidoglycan with D,D cross-links  (mycobacteria) (rxn21327)
- 3 H2O + 2 [N-acetylglucosamine-N-acetylmuramoyl-L-alanyl-D-glutamyl-L-lysyl-(Gly5)-D-alanyl-D-alanine]2 diphospho-undecaprenyl <=> 4 D-Alanine + Bactoprenyl diphosphate + N-acetylglucosamine--N-acetylmuramoyl-(tetrapeptide) diphospho-undecaprenol dimer with D,D cross-link (S. aureus) (rxn21365, EC 3.4.16.4)
- 2 H2O + [N-acetylglucosamine-N-acetylmuramoyl-L-alanyl-D-glutamyl-L-lysyl-D-alanyl-D-alanine]2 diphospho-undecaprenyl => 2 D-Alanine + Bactoprenyl diphosphate + a peptidoglycan with D,D cross-links (meso-diaminopimelate containing) (rxn21618, EC 3.4.16.4)
- 3 H2O + 2 a peptidoglycan dimer (tetrapeptide) <=> 4 D-Alanine + Bactoprenyl diphosphate + a peptidoglycan tetramer with L,D cross-links (L-lys-D-Asn-L-Lys) (rxn21660, EC 3.4.16.-)
- 3 H2O + 2 a peptidoglycan dimer (E. faeciums) <=> 4 D-Alanine + Bactoprenyl diphosphate + a peptidoglycan with D,D cross-link (E. faecium) (rxn21663, EC 3.4.16.4)
- H2O + L-Ala-gamma-D-Glu-DAP-D-Ala <=> D-Alanine + L-Ala-gamma-D-Glu-Dap (rxn26150, EC 3.4.17.13)
- peptidoglycan tetrapeptide, glycan chain 1 + peptidoglycan tetrapeptide, glycan chain 2 <=> D-Alanine + peptidoglycan DAP-DAP crosslink (rxn26333)
- NH3 + Pyruvate + 2 H+ + 2 e- <=> H2O + D-Alanine (rxn26443)
- peptidoglycan tetrapeptide, glycan chain 1 + EG10544-MONOMER <=> D-Alanine + peptidoglycan tripeptide-Lpp crosslink (rxn28717)
- H2O + UDP-N-acetylmuramoyl-L-Ala-D-gamma-Glu-6-carboxy-L-Lys-(D-Ala)2 <=> D-Alanine + UDP-N-acetylmuramoyl-L-Ala-D-gamma-Glu-6-carboxy-L-Lys-D-Ala (rxn39923, EC 3.4.17.8)
- Glycine + CPD-17926 <=> D-Alanine + a nascent peptidoglycan with (L-alanyl-gamma-D-glutamyl-meso-2,6-diaminopimeloyl-glycine) tetrapeptide (rxn41125)
- CPD-17926 + CPD-17931 <=> D-Alanine + a nascent peptidoglycan with L,D cross links (meso-diaminopimelate containing) (rxn41194)
- H2O + diacetyl-L-lys-D-ala-D-ala <=> D-Alanine + Nalpha,Nepsilon-diacetyl-lysyl-D-alanine (rxn41270, EC 3.4.16.4)
- H2O + UDP-N-acetylmuramoyl-L-Ala-D-gamma-Glu-6-carboxy-L-Lys-D-Ala <=> D-Alanine + UDP-N-acetylmuramoyl-L-alanyl-D-gamma-glutamyl-meso-2-6-diaminopimelate (rxn41317)
- H+ [outside] + D-Alanine [inside] <=> H+ [inside] + D-Alanine [outside] (rxn41654)
- H2O + N-acetyl-muramoyl-(L-alanyl-gamma-D-glutamyl-L-lysyl-D-alanyl-D-alanine) <=> D-Alanine + N-acetyl-muramoyl-(L-alanyl-gamma-D-glutamyl-L-lysyl-D-alanine) (rxn41831)
- CPD-17927 + CPD-17931 <=> D-Alanine + a nascent peptidoglycan with D,D cross-links (meso-diaminopimelate containing) (rxn42215)
- 2 [N-acetylglucosamine-N-acetylmuramoyl-L-alanyl-D-glutamyl-L-lysyl-D-alanyl-D-alanine]2 diphospho-undecaprenyl => D-Alanine + a peptidoglycan with D,D cross-links (meso-diaminopimelate containing) (rxn44297)
- H2O + CPD-17926 <=> D-Alanine + a nascent peptidoglycan with (L-alanyl-gamma-D-glutamyl-meso-2,6-diaminopimelate) tripeptide (rxn44409)
- 2 [N-acetylglucosamine-N-acetylmuramoyl-L-alanyl-D-glutamyl-L-lysyl-(Gly5)-D-alanyl-D-alanine]2 diphospho-undecaprenyl <=> D-Alanine + N-acetylglucosamine--N-acetylmuramoyl-(tetrapeptide) diphospho-undecaprenol dimer with D,D cross-link (S. aureus) (rxn44448)
- H2O + Rbo-P-Teichoic-aureus-peptidoglycan <=> H+ + D-Alanine + CPD-19304 (rxn44899, EC 3.1.1.103)
- 2 a peptidoglycan dimer (E. faeciums) <=> D-Alanine + a peptidoglycan with D,D cross-link (E. faecium) (rxn45479)
- H2O + L-Ala-g-D-Glu-L-Lys-D-Ala-D-Ala) <=> D-Alanine + L-Ala-gamma-D-glu-L-Lys-D-Ala (rxn45713)
- 2 a peptidoglycan dimer (tetrapeptide) <=> D-Alanine + a peptidoglycan tetramer with L,D cross-links (L-lys-D-Asn-L-Lys) (rxn47036)
- H2O + GlcNAc-1-6-anhydro-MurNAc-pentapeptide <=> D-Alanine + CPD0-1176 (rxn47485)
- H2O + CPD-17927 <=> D-Alanine + CPD-17926 (rxn47569)
- H2O + L-alanyl-gamma-D-glutamyl-meso-diaminoheptanedioate-D-alanine <=> D-Alanine + L-alanyl-gamma-D-glutamyl-meso-diaminoheptanedioate (rxn49913)
- H2O + N-acetyl-D-glucosaminyl-N-acetylmuramoyl-L-alanyl-D-glutamyl-6-carboxy-L-lysyl-D-alanine <=> D-Alanine + N-acetyl-D-glucosaminyl-N-acetylmuramoyl-L-alanyl-D-glutamyl-6-carboxy-L-lysyl (rxn52674)
- H2O + GlcNAc-(1->4)-MurNAc(oyl-L-Ala-gamma-D-iGln-L-Lys-D-Ala-D-Ala)-diphosphoundecaprenol <=> D-Alanine + GlcNAc-(1->4)-MurNAc(oyl-L-Ala-gamma-D-iGln-L-Lys-D-Ala)-diphosphoundecaprenol (rxn57077)
- D-Methionine + CPD-17926 <=> D-Alanine + a nascent peptidoglycan with (L-alanyl-gamma-D-glutamyl-meso-2,6-diaminopimeloyl-D-methionine) tetrapeptide (rxn57227)
- a peptidoglycan internal segment (E. faecium, tetrapeptide) + a nascent peptidoglycan (E. faeciums) <=> D-Alanine + a peptidoglycan with D,D cross-link (E. faecium) (rxn57237)
- CPD-17931 [inside] + a murein lipoprotein [outside] <=> D-Alanine [inside] + peptidoglycan tripeptide-Lpp crosslink [inside] (rxn57338)
- 3 H2O + a peptidoglycan internal segment (mycobacteria) + a nascent peptidoglycan (mycobacteria) <=> 4 D-Alanine + a peptidoglycan with D,D cross-links  (mycobacteria) (rxn57353)
- H2O + N-acetylmuramoyl-L-alanyl-D-isoglutaminyl-N-(beta-D-asparaginyl)-L-lysyl-D-alanyl-D-alanine-diphosphoundecaprenyl-N-acetylglucosamine <=> D-Alanine + N-acetylmuramoyl-L-alanyl-D-isoglutaminyl-N-(beta-D-asparaginyl)-L-lysyl-D-alanine-diphosphoundecaprenyl-N-acetylglucosamine (rxn58017)
- H2O + GlcNAc-(1->4)-MurNAc(oyl-L-Ala-gamma-D-iGln-L-Lys-D-Ala)-diphosphoundecaprenol <=> D-Alanine + Und-PP-[beta-D-GlcNAc-(1->4)]-MurNAc-L-Ala-gamma-D-iGln-L-Lys (rxn58864)
- NH3 [inside] + Pyruvate [inside] + 2 H+ [inside] + 2 e- [outside] <=> H2O [inside] + D-Alanine [inside] (rxn59180)
- a peptidoglycan internal segment (E. faecium, tetrapeptide) + a nascent peptidoglycan (E. faecium, tetrapeptide) <=> D-Alanine + a peptidoglycan tetramer with L,D cross-links (L-lys-D-Asn-L-Lys) (rxn59370)
- H2O + N-acetylmuramoyl-L-alanyl-D-isoglutaminyl-N-(beta-D-asparaginyl)-L-lysyl-D-alanine-diphosphoundecaprenyl-N-acetylglucosamine <=> D-Alanine + Und-PP-[beta-D-GlcNAc-(1->4)]-MurNAc-L-Ala-gamma-D-iGln-(6-N-beta-D-Asn)-L-Lys (rxn59569)
- a peptidoglycan internal segment (S. aureus) + a nascent peptidoglycan (S. aureus) <=> D-Alanine + N-acetylglucosamine--N-acetylmuramoyl-(tetrapeptide) diphospho-undecaprenol dimer with D,D cross-link (S. aureus) (rxn59666)
- CPD-17926 + a peptidoglycan internal segment with (L-alanyl-gamma-D-glutamyl-meso-2,6-diaminopimelate) tripeptide <=> D-Alanine + a nascent peptidoglycan with L,D cross links (containing meso-diaminopimelate and no D-alanine) (rxn60175)
- 3 H2O + a peptidoglycan internal segment (mycobacteria) + a nascent peptidoglycan (mycobacteria) <=> 4 D-Alanine + a peptidoglycan with L,D cross-links  (mycobacteria) (rxn60284)
Consumed in:
- 2-Oxoglutarate + D-Alanine <=> Pyruvate + D-Glutamate (rxn00849, EC 2.6.1.21)
- L-Glutamine + D-Alanine <=> NH3 + gamma-L-Glutamyl-D-alanine (rxn00850, EC 2.3.2.14)
- ATP + 2 D-Alanine <=> ADP + Phosphate + H+ + Ala-Ala (rxn00851, EC 6.3.2.4)
- H2O + D-Alanine + 5-10-Methylenetetrahydrofolate <=> Tetrahydrofolate + 2-Methylserine (rxn00911, EC 2.1.2.7)
- H2O + O2 + D-Alanine => NH3 + Pyruvate + H2O2 (rxn04092, EC 1.4.3.19, 1.4.3.3)
- 45 H2O + 45 ATP + UDP-N-acetylglucosamine + 45 D-Alanine + 45 CDPglycerol + UDP-N-acetyl-D-mannosamine <=> 45 PPi + UDP + 45 AMP + 45 CMP + 91 H+ + UMP + gtca2-45_BS (rxn05262)
- 2400 H2O + 2400 ATP + 2400 D-Alanine + 2400 CDPglycerol + d12dg_BS <=> 2400 PPi + 2400 AMP + 2400 CMP + 4800 H+ + lipo3-24_BS (rxn05264)
- ATP + D-Alanine + (Ribitol phosphate)n <=> PPi + AMP + O-D-Alanyl-poly(ribitol phosphate) (rxn06227, EC 6.1.1.13)
- D-Alanine + Crosslinked peptideglycan <=> Murein (rxn06302, EC 2.6.1.21)
- ATP + D-Alanine + (D-Ala1->2Gro-1-P)n <=> ADP + Phosphate + H+ + D-Alanyl-alanyl-poly(glycerolphosphate) (rxn06669, EC 6.3.2.16)
- H2O + FAD + D-Alanine <=> NH3 + Pyruvate + FADH2 (rxn08291, EC 1.4.99.1)
- 45 ATP + 45 D-Alanine + Prenol-45n teichoic acid <=> 45 PPi + 45 AMP + 45 H+ + Prenol-45n teichoic acid-alanine substituted (rxn10191, EC 6.1.1.13)
- 24 ATP + 24 D-Alanine + Palmitoyllipoteichoic acid (n=24), linked, unsubstituted <=> 24 PPi + 24 AMP + 24 H+ + Palmitoyllipoteichoic acid (n=24), linked, D-alanine substituted (rxn10316)
- 24 ATP + 24 D-Alanine + Myristoyllipoteichoic acid (n=24), linked, unsubstituted <=> 24 PPi + 24 AMP + 26 H+ + Myristoyllipoteichoic acid (n=24), linked, D-alanine substituted (rxn10317)
- 24 ATP + 24 D-Alanine + Stearoyllipoteichoic acid (n=24), linked, unsubstituted <=> 24 PPi + 24 AMP + 24 H+ + Stearoyllipoteichoic acid (n=24), linked, D-alanine substituted (rxn10318)
- 24 ATP + 24 D-Alanine + Isoheptadecanoyllipoteichoic acid (n=24), linked, unsubstituted <=> 24 PPi + 24 AMP + 24 H+ + Isoheptadecanoyllipoteichoic acid (n=24), linked, D-alanine substituted (rxn10319)
- 24 ATP + 24 D-Alanine + Anteisoheptadecanoyllipoteichoic acid (n=24), linked, unsubstituted <=> 24 PPi + 24 AMP + 24 H+ + Anteisoheptadecanoyllipoteichoic acid (n=24), linked, D-alanine substituted (rxn10320)
- 24 ATP + 24 D-Alanine + Isotetradecanoyllipoteichoic acid (n=24), linked, unsubstituted <=> 24 PPi + 24 AMP + 24 H+ + Isotetradecanoyllipoteichoic acid (n=24), linked, D-alanine substituted (rxn10321)
- 24 ATP + 24 D-Alanine + Isopentadecanoyllipoteichoic acid (n=24), linked, unsubstituted <=> 24 PPi + 24 AMP + 24 H+ + Isopentadecanoyllipoteichoic acid (n=24), linked, D-alanine substituted (rxn10322)
- 24 ATP + 24 D-Alanine + Anteisopentadecanoyllipoteichoic acid (n=24), linked, unsubstituted <=> 24 PPi + 24 AMP + 23 H+ + Anteisopentadecanoyllipoteichoic acid (n=24), linked, D-alanine substituted (rxn10323)
- 24 ATP + 24 D-Alanine + Isohexadecanoyllipoteichoic acid (n=24), linked, unsubstituted <=> 24 PPi + 24 AMP + 24 H+ + Isohexadecanoyllipoteichoic acid (n=24), linked, D-alanine substituted (rxn10324)
- 25 ATP + 25 D-Alanine + N-Acetyl-D-glucosamine + 25 CDPglycerol + UDP-N-acetyl-D-mannosamine <=> 25 PPi + UDP + 25 AMP + 25 CMP + 26 H+ + glycerol teichoic acid (n=25), unlinked, unsubstituted (rxn10889)
- 9.76 UDP-galactose + 6.08 D-Alanine + (glycerol phosphate)(16) <=> 9.76 UDP + D-alanyl-D-galactosyl-poly(glycerol phosphate) (rxn11314)
- Acetyl-CoA + D-Alanine <=> CoA + 2-Amino-4-oxopentanoate (rxn14242, EC 2.3.1.-)
- ATP + D-Alanine + D-Lactate <=> ADP + Phosphate + D-Alanyl-(R)-lactate (rxn16431, EC 6.1.2.1)
- ATP + D-Alanine + D-Serine <=> ADP + Phosphate + H+ + D-Alanyl-D-serine (rxn16437, EC 6.3.2.35)
- H2O + D-Alanine + ETR-Quinones <=> NH3 + Pyruvate + ETR-Quinols (rxn19385, EC 1.4.5.-)
- H2O + D-Alanine + Vitamin K1 <=> NH3 + Pyruvate + Phytonadiol (rxn36671, EC 1.4.5.-)
- H2O + D-Alanine + 2-Demethylmenaquinone 8 <=> NH3 + Pyruvate + 2-Demethylmenaquinol 8 (rxn36672, EC 1.4.5.-)
- H2O + D-Alanine + Ubiquinone-8 => NH3 + Pyruvate + Ubiquinol-8 (rxn36673, EC 1.4.5.-)
- H2O + D-Alanine + Ubiquinone-9 => NH3 + Pyruvate + ubiquinol(9) (rxn36674, EC 1.4.5.-)
- H2O + D-Alanine + Ubidecarenone => NH3 + Pyruvate + ubiquinol(10) (rxn36675, EC 1.4.5.-)
- ATP + H+ + D-Alanine => PPi + (D-alanyl)adenylate (rxn42087)
- H2O + D-Alanine + METHYLENE-THF-GLU-N <=> 2-Methylserine + THF-GLU-N (rxn44339, EC 2.1.2.7)
- ATP + D-Alanine + ACP <=> PPi + AMP + D-Ala-DltC (rxn47312, EC 6.2.1.54)
- H2O + D-Alanine + a ubiquinone <=> NH3 + Pyruvate + a ubiquinol (rxn49926)
- ATP + D-Alanine + holo-[D-alanyl-carrier protein] <=> PPi + AMP + D-alanyl-[D-alanyl-carrier protein] (rxn53832)
- H2O + D-Alanine + Sulfur-Acceptors <=> NH3 + Pyruvate + 2 H+ + Donor-H2 (rxn53996)
- ATP + D-Alanine + ACP <=> PPi + AMP + a D-alanyl-[D-alanyl carrier protein] (rxn58277)
- H2O [inside] + D-Alanine [inside] + ETR-Quinones [outside] <=> NH3 [inside] + Pyruvate [inside] + ETR-Quinols [outside] (rxn58535)
- ATP + D-Alanine + D-Methionine <=> ADP + Phosphate + H+ + D-alanyl-D-methionine (rxn60148)